O-ureido-L-serine synthase
EC 2.6.99.3
Class: Transferases > Transferring nitrogenous groups > Transferring other nitrogenous groups
Systematic name: O-acetyl-L-serine:hydroxyurea 2-amino-2-carboxyethyltransferase
Also called: dcsD (gene name)

## Reaction
  O-acetyl-L-serine + hydroxyurea = O-ureido-L-serine + acetate

## Reactions in KEGG
  O-Acetyl-L-serine + Hydroxyurea <=> O-Ureido-L-serine + Acetate (R10461)

## Substrates
  O-acetyl-L-serine; hydroxyurea

## Products
  O-ureido-L-serine; acetate

## Pathways
  Biosynthesis of various antibiotics (map00998)
  Metabolic pathways (map01100)
  Biosynthesis of secondary metabolites (map01110)

## Comment
  The enzyme participates in the biosynthetic pathway of D-cycloserine, an antibiotic substance produced by several Streptomyces species. Also catalyses EC 2.5.1.47, cysteine synthase.

## Orthologs
  O-ureido-L-serine/cysteine synthase (dcsD, K19725)

## History
  EC 2.6.99.3 created 2013

## References
  Kumagai T et al. Molecular cloning and heterologous expression of a biosynthetic gene cluster for the antitubercular agent D-cycloserine produced by Streptomyces lavendulae. Antimicrob Agents Chemother 54:1132-9 (2010) PMID:20086163
  Uda N et al. Establishment of an in vitro D-cycloserine-synthesizing system by using O-ureido-L-serine synthase and D-cycloserine synthetase found in the biosynthetic pathway. Antimicrob Agents Chemother 57:2603-12 (2013) PMID:23529730
